A compound

Properties:
  Formula: C16H19N3O5S
  Exact mass: 365.1045
  Mol weight: 365.4042

This compound is Cefroxadine.
KEGG compound C12979

Comment:
  Same as: D01528

Cross-references:
  CAS: 51762-05-1
  PubChem: 583368
  ChEBI: 31379
  NIKKAJI: J3.191G
